Arabidopsis thaliana: enzymatic reactions outside pathways, EC 1.6

Source: AraCyc

Reactions:
- NADPH + 2 quinone + H+ => NADP+ + 2 semiquinone (EC 1.6.5.5; QOR-RXN)
   enzyme: NADPH:quinone reductase, encoded by AT5G61510, AT4G21580, AT3G56460, AT4G13010
- an oxidized electron acceptor + NADPH + H+ <=> a reduced electron acceptor + NADP+ (EC 1.6.99.1; NADPH-DEHYDROGENASE-RXN)
   enzyme: NADPH dehydrogenase, encoded by ATCG01110, ATCG01070, ATCG01080, ATCG01090
   enzyme: NADPH dehydrogenase, encoded by AT1G20020; evidence: PMID 17335513. Note: The leaf ferredoxin-NADP+-oxidoreductase (AtLFNR2) catalyzing the formation of NADPH from reduced ferredoxin and NADP has been characterized in Arabidopsis thaliana. AtLFNR2 functions in close relationship with another ferredoxin-NADP+-oxidoreductase (AtLFNR1) which is necessary to attach it to the thylakoid membrane and with which it forms a functional heterodimer to regulate the distribution of electrons between the cyclic and linear electron transfer pathways [PMID 17335513].
   enzyme: NADPH dehydrogenase, encoded by AT1G03630; evidence: PMID 12848821, 10838072. Note: A cDNA encoding for a novel NADPH-protochlorophyllide oxidoreductase (POR C) has been identified in Arabidopsis thaliana. The POR C protein was expressed in E. coli and its molecular function confirmed. In contrast to POR B which is under the control of the circadian clock POR C expression remained unaffected by the light/dark shift. The three known POR's act differentially under a given light regime and are therefore discussed as adaptive enzymes to the plants light conditions.
   enzyme: NADPH dehydrogenase, encoded by AT5G66190; evidence: PMID 17335513. Note: The gene encoding the leaf ferredoxin-NADP+-oxidoreductase (AtLFNR1) catalyzing the formation of NADPH from reduced ferredoxin and NADP has been characterized in Arabidopsis thaliana. AtLFNR1 is involved in both the linear and non-linear electron transport chain as demonstrated in an AtLFNR1-deficient T-DNA mutant. AtLFNR1 is also a prerequisite for the attachment of another ferredoxin-NADP+-oxidoreductase (AtLFNR2) to the thylakoid membrane and forms a functional heterodimer with the former enzyme which has been discussed as a way to regulate the distribution of electrons between the cyclic and linear electron transfer pathways according to environmental cues [PMID 17335513].
- NAD(P)H + H+ + dioxygen => NAD(P)+ + hydrogen peroxide (EC 1.6.3.1; RXN-10745)
   enzyme: NAD(P)H oxidase (H2O2-forming), encoded by AT1G19230, AT5G60010, AT3G45810, AT4G25090, AT5G07390, AT1G09090, AT4G11230, AT1G64060, AT5G51060, AT5G47910
- 1,2-dihydro-β-NAD + H+ + dioxygen => NAD+ + hydrogen peroxide (EC 1.6.3.5; RXN-16775)
   enzyme: renalase, encoded by AT3G04650, AT1G56000, AT1G55980
- a ubiquinone + NADH [in] + H+ [in] => an ubiquinol + NAD+ [in] (EC 1.6.5.9; RXN0-5330)
   enzyme: NADH dehydrogenase (ubiquinone), encoded by ATCG00420, ATMG00285, ATMG01320
- n oxidized hemoprotein + NADPH + H+ => n reduced hemoprotein + NADP+ (EC 1.6.2.4; NADPH--FERRIHEMOPROTEIN-REDUCTASE-RXN)
   enzyme: NADPH-hemoprotein reductase, encoded by AT4G24520, AR2 (AT4G30210)
- 1,6-dihydro-β-NADP + H+ + dioxygen <=> NADP+ + hydrogen peroxide (EC 1.6.3.5; RXN-16773)
   enzyme: renalase, encoded by AT3G04650, AT1G56000, AT1G55980
- an electron-transfer quinone + NADH [in] + H+ [in] => an electron-transfer quinol + NAD+ [in] (EC 1.6.5.9; 1.6.99.5-RXN)
   enzyme: NADH:ubiquinone reductase (non-electrogenic), encoded by AT2G20800, AT5G08740, AT4G28220, AT4G21490, AT4G05020, AT2G29990
   enzyme: Internal alternative NAD(P)H-ubiquinone oxidoreductase A1, mitochondrial, encoded by AT1G07180
- NADH + H+ + an oxidized electron acceptor <=> NAD+ + a reduced electron acceptor (EC 1.6.99.3; NADH-DEHYDROGENASE-RXN)
   enzyme: NADH dehydrogenase, encoded by NAD9 (ATMG00070); evidence: PMID 12837548
   enzyme: NADH dehydrogenase, encoded by ATCG01010, ATMG00270, ATMG00580, NAD7 (ATMG00510), ATMG00990, AT1G07180, ATCG00440, ATMG00650
   enzyme: NADH dehydrogenase, encoded by NAD5c (ATMG00060) + NAD5b (ATMG00665) + NAD5a (ATMG00513); evidence: PMID 12837548. Note: This protein is the result of the trans-splicing of three distinct precursor mRNAs encoded by NAD5a, NAD5b and NAD5c.
   enzyme: NADH dehydrogenase, encoded by NAD1b (ATMG00516) + NAD1a (ATMG01120). Note: This protein is the result of the trans-splicing of three distinct precursor mRNAs encoded by NAD1a and NAD1b.
- 1,6-dihydro-β-NAD + H+ + dioxygen <=> NAD+ + hydrogen peroxide (EC 1.6.3.5; RXN-16774)
   enzyme: renalase, encoded by AT3G04650, AT1G56000, AT1G55980
- a quinone + NAD(P)H + H+ <=> a quinol + NAD(P)+ (EC 1.6.5.2; RXN0-7386)
   enzyme: NAD(P)H dehydrogenase (quinone), encoded by AT5G58800, AT5G54500, AT3G27890, AT4G27270, AT4G36750
- 1,2-dihydro-β-NADP + H+ + dioxygen => NADP+ + hydrogen peroxide (EC 1.6.3.5; RXN-15116)
   enzyme: renalase, encoded by AT3G04650, AT1G56000, AT1G55980
- 2 ferricytochrome b5 + NADH <=> 2 ferrocytochrome b5 [cytosol] + NAD+ [cytosol] + H+ [cytosol] (EC 1.6.2.2; CYTOCHROME-B5-REDUCTASE-RXN)
   enzyme: cytochrome-b5 reductase, encoded by AT5G17770, AT5G20080
- 2 monodehydroascorbate radical + NADH => H+ + 2 L-ascorbate + NAD+ (EC 1.6.5.4; 1.6.5.4-RXN)
   enzyme: monodehydroascorbate reductase (NADH), encoded by AT1G63940, AT3G52880, AT5G03630, AT5G39950, AT3G09940, AT3G27820
   enzyme: 12-oxophytodienoate reductase 3, encoded by OPR3 (AT2G06050); evidence: PMID 10872231, 10973494. Note: Reduction of the 10,11-double bond in 12-oxophytodienoate (OPDA) is catalyzed by 12-oxophytodienoate reductase (OPR), a flavoprotein reductase. There are three isoenzymes in Arabidopsis, OPR1, OPR2 and OPR3. In vitro enzyme assay of recombinant proteins indicated that OPR1 and OPR2 preferentially catalyzed the reduction of the (9R,13R)-OPDA stereoisomer, whereas OPR3 highly effectively catalyzed the natural (9S,13S)-OPDA and is the isoenzyme relevant to JA biosynthesis [PMID 10872231]. The opr3 mutant plants are sterile but can be rendered fertile by exogenous JA, providing genetic evidence that OPR3 is the only isoform of OPR capable of reducing the correct stereoisomer of OPDA to produce JA required for male gametophyte development [PMID 10973494]. Gene expression of OPR3 was shown rapidly and transiently induced by touch, wind, wounding and UV-irradiation.
